# Succinate dehydrogenase [ubiquinone] iron-sulfur subunit, mitochondrial (gene SDHB, UniProt P21912, HMDBP00193, locus 1p36.1-p35); also called Ip, Iron-sulfur subunit of complex II

Organism: Homo sapiens
EC: 1.3.5.1, 1.1.5.-
Location: Peripheral membrane protein; Mitochondrion inner membrane; Matrix side
General function: Involved in electron carrier activity
Specific function: Iron-sulfur protein (IP) subunit of succinate dehydrogenase (SDH) that is involved in complex II of the mitochondrial electron transport chain and is responsible for transferring electrons from succinate to ubiquinone (coenzyme Q).
Domains: Fer2_3 (PF13085)

## Reactions
reaction R02164 (experimental data)

## Associated metabolites
Fe2+; Succinic acid (PMID 16232421, 16288654, 17520677, 16405730, 17636259); Ubiquinone-1; Ubiquinol 8; Fumaric acid; Sulfide; FAD; QH2; Ubiquinone-2; Coenzyme Q10; QH(2)

## Pathways
2-ketoglutarate dehydrogenase complex deficiency (SMP00549); Alzheimer disease (map05010); Citrate cycle (TCA cycle) (map00020); Citric Acid Cycle (SMP00057); Congenital lactic acidosis (SMP00546); Fumarase deficiency (SMP00547); Glutaminolysis and Cancer (SMP02298); Huntington disease (map05016); Mitochondrial complex II deficiency (SMP00548); Oxidative phosphorylation (map00190); Oxidative phosphorylation (map00190); Parkinson disease (map05012); Pyruvate dehydrogenase deficiency (E2) (SMP00551); Pyruvate dehydrogenase deficiency (E3) (SMP00550); The oncogenic action of 2-hydroxyglutarate (SMP02291); The oncogenic action of D-2-hydroxyglutarate in  Hydroxygluaricaciduria (SMP02359); The Oncogenic Action of Fumarate (SMP02295); The oncogenic action of L-2-hydroxyglutarate in  Hydroxygluaricaciduria (SMP02358); The Oncogenic Action of Succinate (SMP02292); tricarboxylic acid cycle; Warburg Effect (SMP00654)

## Gene Ontology
Biological process: succinate metabolic process; small molecule metabolic process; respiratory electron transport chain; tricarboxylic acid cycle
Cellular component: mitochondrial respiratory chain complex II
Function: electron carrier activity; metal cluster binding; iron-sulfur cluster binding; catalytic activity; binding; oxidoreductase activity
Molecular function: succinate dehydrogenase (ubiquinone) activity; ubiquinone binding; 2 iron, 2 sulfur cluster binding; 3 iron, 4 sulfur cluster binding; metal ion binding; electron carrier activity; 4 iron, 4 sulfur cluster binding
Process: tricarboxylic acid cycle; acetyl-coa catabolic process; acetyl-coa metabolic process; coenzyme metabolic process; cofactor metabolic process; oxidation reduction; metabolic process; cellular metabolic process

## References
PMID 14702039, PMID 15489334, PMID 16710414, PMID 17804857, PMID 14500403, PMID 12000816, PMID 15328326, PMID 18678321, PMID 7622059, PMID 2302193, PMID 2494655, PMID 11404820, PMID 12213855, PMID 11897817, PMID 14974914, PMID 12618761, PMID 15473885, PMID 14715873, PMID 17634472